Pathway: thiamine diphosphate biosynthesis
Organism: Escherichia coli O1:K1 / APEC

Class: Cofactor biosynthesis

Member: Phosphomethylpyrimidine synthase, gene thiC (Ecok1_39610), UniProt A1AIG5, EC 4.1.99.17
  5-amino-1-(5-phospho-beta-D-ribosyl)imidazole + S-adenosyl-L-methionine = 4-amino-2-methyl-5-(phosphooxymethyl)pyrimidine + CO + 5'-deoxyadenosine + formate + L-methionine + 3 H(+) [RHEA:24840]
  Cofactors: [4Fe-4S] cluster
  Function: Catalyzes the synthesis of the hydroxymethylpyrimidine phosphate (HMP-P) moiety of thiamine from aminoimidazole ribotide (AIR) in a radical S-adenosyl-L-methionine (SAM)-dependent reaction.
  Evidence for the pathway: by sequence model
Member: tRNA sulfurtransferase, gene thiI (Ecok1_03880), UniProt A1A892, EC 2.8.1.4
  [ThiI sulfur-carrier protein]-S-sulfanyl-L-cysteine + a uridine in tRNA + 2 reduced [2Fe-2S]-[ferredoxin] + ATP + H(+) = [ThiI sulfur-carrier protein]-L-cysteine + a 4-thiouridine in tRNA + 2 oxidized [2Fe-2S]-[ferredoxin] + AMP + diphosphate [RHEA:24176]
  [ThiS sulfur-carrier protein]-C-terminal Gly-Gly-AMP + S-sulfanyl-L-cysteinyl-[cysteine desulfurase] + AH2 = [ThiS sulfur-carrier protein]-C-terminal-Gly-aminoethanethioate + L-cysteinyl-[cysteine desulfurase] + A + AMP + 2 H(+) [RHEA:43340]
  Location: Cytoplasm
  Function: Catalyzes the ATP-dependent transfer of a sulfur to tRNA to produce 4-thiouridine in position 8 of tRNAs, which functions as a near-UV photosensor. Also catalyzes the transfer of sulfur to the sulfur carrier protein ThiS, forming ThiS-thiocarboxylate. This is a step in the synthesis of thiazole, in the thiamine biosynthesis pathway. The sulfur is donated as persulfide by IscS.
  Evidence for the pathway: by sequence model

Sub-pathway: 4-methyl-5-(2-phosphoethyl)-thiazole from 5-(2-hydroxyethyl)-4-methylthiazole
Step 1 of 1: Hydroxyethylthiazole kinase, gene thiM (Ecok1_20160), UniProt A1ACX0, EC 2.7.1.50
  5-(2-hydroxyethyl)-4-methylthiazole + ATP = 4-methyl-5-(2-phosphooxyethyl)-thiazole + ADP + H(+) [RHEA:24212]
  Cofactors: Mg(2+)
  Function: Catalyzes the phosphorylation of the hydroxyl group of 4-methyl-5-beta-hydroxyethylthiazole (THZ).
  Evidence for the pathway: by sequence model

Sub-pathway: thiamine phosphate from 4-amino-2-methyl-5-diphosphomethylpyrimidine and 4-methyl-5-(2-phosphoethyl)-thiazole
Step 1 of 1: Thiamine-phosphate synthase, gene thiE (Ecok1_39600), UniProt A1AIG4, EC 2.5.1.3
  2-[(2R,5Z)-2-carboxy-4-methylthiazol-5(2H)-ylidene]ethyl phosphate + 4-amino-2-methyl-5-(diphosphooxymethyl)pyrimidine + 2 H(+) = thiamine phosphate + CO2 + diphosphate [RHEA:47844]
  2-(2-carboxy-4-methylthiazol-5-yl)ethyl phosphate + 4-amino-2-methyl-5-(diphosphooxymethyl)pyrimidine + 2 H(+) = thiamine phosphate + CO2 + diphosphate [RHEA:47848]
  4-methyl-5-(2-phosphooxyethyl)-thiazole + 4-amino-2-methyl-5-(diphosphooxymethyl)pyrimidine + H(+) = thiamine phosphate + diphosphate [RHEA:22328]
  Cofactors: Mg(2+)
  Evidence for the pathway: by sequence model

Sub-pathway: thiamine phosphate from thiamine
Step 1 of 1: Thiamine kinase, gene thiK (Ecok1_09960), UniProt A1AA00, EC 2.7.1.89
  thiamine + ATP => thiamine phosphate + ADP + H(+) [RHEA:12012]
  Function: Catalyzes the ATP-dependent phosphorylation of thiamine to thiamine phosphate. Is involved in thiamine salvage.
  Evidence for the pathway: by sequence model
